The proposed interactions involving ATP and dopamine at the carotid body ‘tripartite’ synapse
Expanding Role of Dopaminergic Inhibition in Hypercapnic Responses of Cultured Rat Carotid Body Cells: Involvement of Type II Glial Cells. Erin M. Leonard, et al. Int J Mol Sci. 2020 Aug;21(15):5434. PMC7432366, Figure 6

Model of the proposed interactions involving ATP and dopamine at the carotid body ‘tripartite’ synapse. During hypoxia or hypercapnia type I cells depolarize due to inhibition of Two-pore domain, Acid-Sensitive K+ (TASK) channels, leading to membrane depolarization, Ca2+ entry through voltage-gated Ca2+ channels (VGCC) and vesicular release of ATP and DA. ATP activates postsynaptic P2X2/3R on petrosal afferent terminals causing excitation. ATP also activates P2Y2R on adjacent type II glial cells, causing a rise in intracellular Ca2+ via the PLC-IP3-Ca2+pathway. This leads to Ca2+-dependent opening of pannexin (Panx)-1 channels which act as conduits for the release of ATP, thereby contributing directly to petrosal excitation. Co-released DA acts on autocrine-paracrine D2 receptors on the same or adjacent type I cells, leading to a negative feedback inhibition of neurotransmitter release. DA can also act on postsynaptic D2 receptors on petrosal terminals, leading to inhibition of action potential firing. DA may also activate sulpiride-sensitive (D2 and/or D3) receptors on type II cells, leading to a blunting of the ATP-P2Y2R -mediated rise in intracellular Ca2+ by an unknown mechanism. In this way, DA limits the ability of type II cells to contribute to the synaptic ATP pool via the mechanism of ‘ATP-induced ATP release’ involving Panx-1 channels. Omitted for clarity are paracrine signalling pathways involving other CB neurotransmitters including adenosine, generated in part from the breakdown of extracellular ATP.
